Signaling by Type 1 Insulin-like Growth Factor 1 Receptor (IGF1R)

Organism: Homo sapiens
Source: Reactome R-HSA-2404192; GO: insulin-like growth factor receptor signaling pathway (GO:0048009)

Binding of IGF1 (IGF-I) or IGF2 (IGF-II) to the extracellular alpha peptides of the type 1 insulin-like growth factor receptor (IGF1R) triggers the activation of two major signaling pathways: the SOS-RAS-RAF-MAPK (ERK) pathway and the PI3K-PKB (AKT) pathway (recently reviewed in Pavelic et al. 2007, Chitnis et al. 2008, Maki et al. 2010, Parella et al. 2010, Annunziata et al. 2011, Siddle et al. 2012, Holzenberger 2012).
Evidence (PubMed): 17598937, 20975071, 20098959, 21042815, 22649417, 18927274, 22044904

Parent pathway: Signaling by Receptor Tyrosine Kinases
Child pathways:
- IGF1R signaling cascade

Steps in order:

Step 1: IGF1,2 binds IGF1R
Inputs: IGF1,2 [extracellular region] + IGF1R [plasma membrane]
Outputs: IGF1,2:IGF1R [plasma membrane]
Either IGF1 (IGF-I) or IGF2 (IGF-II) can bind the type 1 insulin-like growth factor receptor (IGF1R) (Casella et al. 1986, LeBon et al. 1986, Maly and Luthi 1986, Cacieri et al. 1988, Steele-Perkins et al. 1988, Burgisser et al. 1991, Germain-Lee et al. 1992, Keyhanfar et al. 2007, Alvino et al. 2009, Alvino et al. 2011). IGF1R has similar affinities for IGF1 and IGF2 (Casella et al. 1986, Steele-Perkins et al. 1988). The binding sites for IGF1 and IGF2 are in a similar location on the alpha peptide of IGF1R but there are some differences in which residues of IGF1R interact with IGF1 vs. IGF2 (Keyhanfar et al. 2007, Alvino et al. 2009, Alvino et al. 2011).
Where:
  IGF1,2 = any of IGF1, IGF2(25-91)
  IGF1R = complex of 2 IGF1R(31-736), 2 IGF1R(741-1367)
  IGF1,2:IGF1R = complex of IGF1,2, IGF1R
Evidence (PubMed): 3011795, 22140443, 2839228, 2969892, 1310594, 3013881, 3019338, 16981855, 1845984, 19139090
Leads to: step 2

Step 2: IGF1,2:IGF1R autophosphorylates
Inputs: IGF1,2:IGF1R [plasma membrane] + 6 ATP [cytosol]
Outputs: IGF1,2:p-3Y-IGF1R [plasma membrane] + 6 ADP [cytosol]
Catalysed by: IGF1,2:IGF1R [plasma membrane], protein tyrosine kinase activity (active unit: IGF1R(741-1367)) (EC 2.7.10.2)
Negative regulators: glc-fuc-CILP [extracellular region]
The beta peptide of the type 1 insulin-like growth factor (IGF1R) spans the plasma membrane and trans-autophosphorylates tyrosine residues in response to binding of either IGF1 or IGF2 by the extracellular alpha peptide (LeBon et al. 1986, Yu et al. 1986, Doronio et al. 1990, Hernandez-Sanchez et al. 1995, Alvino et al. 2001).
CILP1 (CILP-1) inhibits ligand-induced autophosphorylation of IGF1R, the IGF-1 receptor (Johnson et al. 2003). CILP1 is expressed in chondrocytes and cultured knee meniscal cartilage cells where it blocks the ability of IGF1 to reduce extracellular pyrophosphate. Expression of CILP1 is commonly enhanced in aging and osteoarthritic cartilage.
Where:
  IGF1,2:p-3Y-IGF1R = complex of IGF1,2, p-Y1161,1165,1166-IGF1R
  p-Y1161,1165,1166-IGF1R = complex of 2 p-Y1161,Y1165,Y1166-IGF1R(741-1367), 2 IGF1R(31-736)
  p-Y1161,Y1165,Y1166-IGF1R(741-1367): with O4'-phospho-L-tyrosine at 1161, O4'-phospho-L-tyrosine at 1165, O4'-phospho-L-tyrosine at 1166
  glc-fuc-CILP: with O-fucosyl-L-serine
Evidence (PubMed): 3011795, 3015966, 22140443, 7493944, 1697749
Leads on, in another pathway, to: IGF1,2:p-Y1161,1165,1166-IGF1R binds SHC1 (in SHC-related events triggered by IGF1R); IGF1,2:p-Y1161,1165,1166-IGF1R binds IRS1,4 (in IRS-related events triggered by IGF1R); IGF1,2:p-Y1161,1165,1166-IGF1R binds IRS2 (in IRS-related events triggered by IGF1R)

Members (sub-pathways included) (54): AKT2, CILP, FGF1, FGF10, FGF16, FGF17, FGF18, FGF19, FGF2, FGF20, FGF22, FGF23, FGF3, FGF4, FGF5, FGF6, FGF7, FGF8, FGF9, FGFR1, FGFR2, FGFR3, FGFR4, FLT3, FLT3LG, FRS2, GAB1, GAB2, GRB2, HRAS, IGF1, IGF1R, IGF2, IRS1, IRS2, IRS4, KL, KLB, KRAS, NRAS, PDE3B, PDPK1, PIK3C3, PIK3CA, PIK3CB, PIK3R1, PIK3R2, PIK3R4, PTPN11, SHC1, SOS1, THEM4, TLR9, TRIB3